Relations of Homo sapiens CAPRIN2 in Comparative Toxicogenomics Database, through Pathway Commons
Pathway Commons computed the links between genes from records about chemicals. Many just mean that two genes share a chemical or a treatment in the cited papers.

CAPRIN2 has its expression controlled by INS [PMID 28628672]; PPARA [PMID 19710929]; TGFB1 [PMID 30165855].
CAPRIN2 is affected by (-)-epigallocatechin 3-gallate [PMID 22079256]; 17beta-estradiol [PMID 30165855]; 3-isobutyl-1-methyl-7H-xanthine [PMID 28628672]; FR900359 [PMID 37730182]; S-(1,2-dichlorovinyl)-L-cysteine [PMID 35811015]; Vitamin E [PMID 19244175]; aflatoxin B1 [PMID 22100608]; all-trans-retinoic acid [PMID 33167477]; alpha phellandrene [PMID 25075043]; aristolochic acid A [PMID 33212167]; bisphenol A [PMID 28628672, 31601247]; bisphenol F [PMID 28628672]; cobalt dichloride [PMID 19376846]; copper(II) sulfate [PMID 19549813]; cyclosporin A [PMID 25562108]; dexamethasone [PMID 28628672]; ethyl methanesulfonate [PMID 23649840]; fulvestrant [PMID 31601247]; indometacin [PMID 28628672]; lipopolysaccharide [PMID 35811015]; methyl methanesulfonate [PMID 23649840, 26011545]; nickel sulfate [PMID 22714537]; paracetamol [PMID 21420995, 22230336, 25704631, 33387578]; pirinixic acid [PMID 19710929]; potassium chromate [PMID 22079256].
CAPRIN2 is affected by quercetin [PMID 21632981]; tert-butyl hydroperoxide [PMID 15336504]; titanium dioxide [PMID 34973136]; urethane [PMID 28818685]; valproic acid [PMID 23179753].